Organism: Arabidopsis thaliana
EC: 1.2.1.12

## Function
Key enzyme in glycolysis that catalyzes the first step of the pathway by converting D-glyceraldehyde 3-phosphate (G3P) into 3-phospho-D-glyceroyl phosphate. Essential for the maintenance of cellular ATP levels and carbohydrate metabolism (By similarity). Binds DNA in vitro.

## Reactions catalysed
1,3-bisphosphoglycerate + NADP + Phosphate => D-Glyceraldehyde 3-phosphate + Hydrogen Ion + NADPH
1,3-bisphosphoglycerate + Phosphate + NADP => D-Glyceraldehyde 3-phosphate + Hydrogen Ion + NADPH
1,3-Bisphosphoglycerate + NADP + Phosphate => D-Glyceraldehyde 3-phosphate + NADPH + Hydrogen Ion
1,3-Bisphosphoglycerate + NADPH + Hydrogen Ion => D-Glyceraldehyde 3-phosphate + Phosphate + NADP

Enzyme or complex: Glyceraldehyde-3-phosphate dehydrogenase, cytosolic (Glyceraldehyde-3-phosphate dehydrogenase GAPC2, cytosolic, GAPC2, UniProt Q9FX54)